Equation: aldehydo-D-ribose 5-phosphate = D-ribulose 5-phosphate
Left side:
- aldehydo-D-ribose 5-phosphate [aldehydo-D-ribose 5-phosphate(2−)]: CHEBI:58273; formula C5H9O8P, charge -2; SMILES O=C[C@H](O)[C@H](O)[C@H](O)COP(=O)([O-])[O-]
Right side:
- D-ribulose 5-phosphate [D-ribulose 5-phosphate(2−)]: CHEBI:58121; formula C5H9O8P, charge -2; SMILES O=C(CO)[C@H](O)[C@H](O)COP(=O)([O-])[O-]
Reaction SMILES (left to right): O=C[C@H](O)[C@H](O)[C@H](O)COP(=O)([O-])[O-]>>O=C(CO)[C@H](O)[C@H](O)COP(=O)([O-])[O-]
Status: approved, chemically balanced.

- Methanosarcina acetivorans (strain ATCC 35395 / DSM 2834 / JCM 12185 / C2A): rpiA (Q8TQ69; by sequence model)
- Methanosarcina mazei (strain ATCC BAA-159 / DSM 3647 / Goe1 / Go1 / JCM 11833 / OCM 88) (Methanosarcina frisia): rpiA (Q8Q0R3; by sequence model)
- Methanothermobacter thermautotrophicus (strain ATCC 29096 / DSM 1053 / JCM 10044 / NBRC 100330 / Delta H) (Methanobacterium thermoautotrophicum): rpiA (P72012; by sequence model)
- Methylibium petroleiphilum (strain ATCC BAA-1232 / LMG 22953 / PM1): rpiA (A2SHQ1; by sequence model)
- Methylobacterium radiotolerans (strain ATCC 27329 / DSM 1819 / JCM 2831 / NBRC 15690 / NCIMB 10815 / 0-1): rpiA (B1M272; by sequence model)
- Methylococcus capsulatus (strain ATCC 33009 / NCIMB 11132 / Bath): rpiA (Q60BV9; by sequence model)
- Methylorubrum extorquens (strain CM4 / NCIMB 13688) (Methylobacterium extorquens): rpiA (B7L2C9; by sequence model)
- Methylorubrum extorquens (strain PA1) (Methylobacterium extorquens): rpiA (A9W537; by sequence model)
- Methylorubrum populi (strain ATCC BAA-705 / NCIMB 13946 / BJ001) (Methylobacterium populi): rpiA (B1Z896; by sequence model)
- Meyerozyma guilliermondii (strain ATCC 6260 / CBS 566 / DSM 6381 / JCM 1539 / NBRC 10279 / NRRL Y-324) (Yeast) (Candida guilliermondii): RKI1 (A5DFH6)
- Mycobacterium bovis (strain ATCC BAA-935 / AF2122/97): rpiB (Q7TYI9; by similarity)
- Mycobacterium leprae (strain TN): rpiB (Q9CBY1; by similarity)
- Mycobacterium tuberculosis (strain CDC 1551 / Oshkosh): rpiB (P9WKD6; by similarity)
- Mycolicibacterium paratuberculosis (strain ATCC BAA-968 / K-10) (Mycobacterium paratuberculosis): rpiB (Q73XM4; by similarity)
- Mycoplasmoides genitalium (strain ATCC 33530 / DSM 19775 / NCTC 10195 / G37) (Mycoplasma genitalium): rpiB (P47636; by similarity)
- Mycoplasmoides pneumoniae (strain ATCC 29342 / M129 / Subtype 1) (Mycoplasma pneumoniae): rpiB (P53527; by similarity)
- Mycosarcoma maydis (Corn smut fungus) (Ustilago maydis): RKI1 (Q4P6V4)
- Natronomonas pharaonis (strain ATCC 35678 / DSM 2160 / CIP 103997 / JCM 8858 / NBRC 14720 / NCIMB 2260 / Gabara) (Halobacterium pharaonis): rpiA (Q3ITP9; by sequence model)
- Neisseria gonorrhoeae (strain ATCC 700825 / FA 1090): rpiA (Q5F831; by sequence model)
- Neisseria gonorrhoeae (strain NCCP11945): rpiA (B4RL16; by sequence model)
- Neisseria meningitidis serogroup A / serotype 4A (strain DSM 15465 / Z2491): rpiA (Q9JTM5; by sequence model)
- Neisseria meningitidis serogroup B (strain ATCC BAA-335 / MC58): rpiA (Q9JYM6; by sequence model)
- Neisseria meningitidis serogroup C (strain 053442): rpiA (A9M0U5; by sequence model)
- Neisseria meningitidis serogroup C / serotype 2a (strain ATCC 700532 / DSM 15464 / FAM18): rpiA (A1KUU8; by sequence model)
- Nitrobacter hamburgensis (strain DSM 10229 / NCIMB 13809 / X14): rpiA (Q1QN95; by sequence model)
- Nitrobacter winogradskyi (strain ATCC 25391 / DSM 10237 / CIP 104748 / NCIMB 11846 / Nb-255): rpiA (Q3STA8; by sequence model)
- Nitrosococcus oceani (strain ATCC 19707 / BCRC 17464 / JCM 30415 / NCIMB 11848 / C-107): rpiA (Q3J7S6; by sequence model)
- Nitrosomonas europaea (strain ATCC 19718 / CIP 103999 / KCTC 2705 / NBRC 14298): rpiA (Q82TX6; by sequence model)
- Nitrosospira multiformis (strain ATCC 25196 / NCIMB 11849 / C 71): rpiA (Q2YBX7; by sequence model)
- Nostoc sp. (strain PCC 7120 / SAG 25.82 / UTEX 2576): rpiA (Q8YYG2; by sequence model)
- Oceanobacillus iheyensis (strain DSM 14371 / CIP 107618 / JCM 11309 / KCTC 3954 / HTE831): rpiA2 (Q8EMZ1; by sequence model); rpiA1 (Q8EN78; by sequence model)
- Paraburkholderia phymatum (strain DSM 17167 / CIP 108236 / LMG 21445 / STM815) (Burkholderia phymatum): rpiA (B2JKP8; by sequence model)
- Paraburkholderia phytofirmans (strain DSM 17436 / LMG 22146 / PsJN) (Burkholderia phytofirmans): rpiA (B2T3F4; by sequence model)
- Paraburkholderia xenovorans (strain LB400): rpiA (Q13ZQ5; by sequence model)
- Parasynechococcus marenigrum (strain WH8102): rpiA (Q7U8K8; by sequence model)
- Parvibaculum lavamentivorans (strain DS-1 / DSM 13023 / NCIMB 13966): rpiA (A7HS32; by sequence model)
- Pasteurella multocida (strain Pm70): rpiA (P57961; by sequence model)
- Pectobacterium atrosepticum (strain SCRI 1043 / ATCC BAA-672) (Erwinia carotovora subsp. atroseptica): rpiA (Q6D093; by sequence model)
- Pectobacterium carotovorum subsp. carotovorum (strain PC1): rpiA (C6DF34; by sequence model)
- Pediococcus pentosaceus (strain ATCC 25745 / CCUG 21536 / LMG 10740 / 183-1w): rpiA (Q03E35; by sequence model)
- Photobacterium profundum (strain SS9): rpiA (Q6LMP0; by sequence model)
- Photorhabdus laumondii subsp. laumondii (strain DSM 15139 / CIP 105565 / TT01) (Photorhabdus luminescens subsp. laumondii): rpiA (Q7N189; by sequence model)
- Picosynechococcus sp. (strain ATCC 27264 / PCC 7002 / PR-6) (Agmenellum quadruplicatum): rpiA (B1XL11; by sequence model)
- Picrophilus torridus (strain ATCC 700027 / DSM 9790 / JCM 10055 / NBRC 100828 / KAW 2/3): rpiA (Q6L1K2; by sequence model)
- Plasmodium falciparum (isolate 3D7): PF3D7_0514600 (Q8I3W2; by similarity)
- Polaromonas sp. (strain JS666 / ATCC BAA-500): rpiA (Q129M0; by sequence model)
- Polynucleobacter asymbioticus (strain DSM 18221 / CIP 109841 / QLW-P1DMWA-1) (Polynucleobacter necessarius subsp. asymbioticus): rpiA (A4SYB4; by sequence model)
- Polynucleobacter necessarius subsp. necessarius (strain STIR1): rpiA (B1XU95; by sequence model)
- Prochlorococcus marinus (strain MIT 9211): rpiA (A9BCI0; by sequence model)
- Prochlorococcus marinus (strain MIT 9303): rpiA (A2C6S4; by sequence model)
- Prochlorococcus marinus (strain MIT 9312): rpiA (Q318Q3; by sequence model)
- Prochlorococcus marinus (strain MIT 9313): rpiA (Q7V5N8; by sequence model)
- Prochlorococcus marinus (strain NATL1A): rpiA (A2C4N6; by sequence model)
- Prochlorococcus marinus (strain NATL2A): rpiA (Q46J18; by sequence model)
- Prochlorococcus marinus (strain SARG / CCMP1375 / SS120): rpiA (Q7VA25; by sequence model)
- Prochlorococcus marinus subsp. pastoris (strain CCMP1986 / NIES-2087 / MED4): rpiA (Q7V003; by sequence model)
- Proteus mirabilis (strain HI4320): rpiA (B4F0Q0; by sequence model)
- Protochlamydia amoebophila (strain UWE25): rpiA (Q6MC00; by sequence model)
- Pseudoalteromonas atlantica (strain T6c / ATCC BAA-1087): rpiA (Q15Q28; by sequence model)
- Pseudomonas aeruginosa (strain ATCC 15692 / DSM 22644 / CIP 104116 / JCM 14847 / LMG 12228 / 1C / PRS 101 / PAO1): rpiA (Q9I6G1; by sequence model)
- Pseudomonas aeruginosa (strain LESB58): rpiA (B7V2P3; by sequence model)
- Pseudomonas aeruginosa (strain UCBPP-PA14): rpiA (Q02U86; by sequence model)
- Pseudomonas entomophila (strain DSM 28517 / CCUG 61470 / CECT 7985 / L48): rpiA (Q1I3B8; by sequence model)
- Pseudomonas fluorescens (strain ATCC BAA-477 / NRRL B-23932 / Pf-5): rpiA (Q4K469; by sequence model)
- Pseudomonas fluorescens (strain Pf0-1): rpiA (Q3K535; by sequence model)
- Pseudomonas fluorescens (strain SBW25): rpiA (C3K3R7; by sequence model)
- Pseudomonas paraeruginosa (strain DSM 24068 / PA7) (Pseudomonas aeruginosa (strain PA7)): rpiA (A6UYD2; by sequence model)
- Pseudomonas putida (strain ATCC 47054 / DSM 6125 / CFBP 8728 / NCIMB 11950 / KT2440): rpiA (Q88CN0; by sequence model)
- Pseudomonas putida (strain ATCC 700007 / DSM 6899 / JCM 31910 / BCRC 17059 / LMG 24140 / F1): rpiA (A5WAL5; by sequence model)
- Pseudomonas putida (strain GB-1): rpiA (B0KP28; by sequence model)
- Pseudomonas putida (strain W619): rpiA (B1J2A2; by sequence model)
- Pseudomonas savastanoi pv. phaseolicola (strain 1448A / Race 6) (Pseudomonas syringae pv. phaseolicola (strain 1448A / Race 6)): rpiA (Q48CC1; by sequence model)
- Pseudomonas syringae pv. syringae (strain B728a): rpiA (Q4ZLU8; by sequence model)
- Pseudomonas syringae pv. tomato (strain ATCC BAA-871 / DC3000): rpiA (Q87UK7; by sequence model)
- Psychromonas ingrahamii (strain DSM 17664 / CCUG 51855 / 37): rpiA (A1SSJ0; by sequence model)
- Pyrococcus abyssi (strain GE5 / Orsay): rpiA (Q9V0L6; by sequence model)
- Pyrococcus furiosus (strain ATCC 43587 / DSM 3638 / JCM 8422 / Vc1): rpiA (Q8U1F0; by sequence model)
- Ralstonia nicotianae (strain ATCC BAA-1114 / GMI1000) (Ralstonia solanacearum): rpiA (Q8Y013; by sequence model)
- Ralstonia pickettii (strain 12J): rpiA (B2U9W6; by sequence model)
- Rhizobium etli (strain ATCC 51251 / DSM 11541 / JCM 21823 / NBRC 15573 / CFN 42): rpiA (Q2K7M6; by sequence model)
- Rhizobium etli (strain CIAT 652): rpiA (B3PPZ4; by sequence model)
- Rhizobium johnstonii (strain DSM 114642 / LMG 32736 / 3841) (Rhizobium leguminosarum bv. viciae): rpiA (Q1MFT6; by sequence model)
- Rhizobium leguminosarum bv. trifolii (strain WSM2304): rpiA (B5ZRL6; by sequence model)
- Rhizobium meliloti (strain 1021) (Ensifer meliloti) (Sinorhizobium meliloti): rpiA (Q92PB8; by sequence model)
- Rhizobium rhizogenes (strain K84 / ATCC BAA-868) (Agrobacterium radiobacter): rpiA (B9JFX9; by sequence model)
- Rhodopseudomonas palustris (strain ATCC BAA-98 / CGA009): rpiA (Q6N8C3; by sequence model)
- Rhodopseudomonas palustris (strain BisA53): rpiA (Q07Q53; by sequence model)
- Rhodopseudomonas palustris (strain BisB18): rpiA (Q216Q6; by sequence model)
- Rhodopseudomonas palustris (strain BisB5): rpiA (Q139E9; by sequence model)
- Rhodopseudomonas palustris (strain HaA2): rpiA (Q2IUM8; by sequence model)
- Rhodopseudomonas palustris (strain TIE-1): rpiA (B3QCR0; by sequence model)
- Rippkaea orientalis (strain PCC 8801 / RF-1) (Cyanothece sp. (strain PCC 8801)): rpiA (B7K6D3; by sequence model)
- Roseiflexus castenholzii (strain DSM 13941 / HLO8): rpiA (A7NNA4; by sequence model)
- Roseiflexus sp. (strain RS-1): rpiA (A5UXC5; by sequence model)
- Roseobacter denitrificans (strain ATCC 33942 / OCh 114) (Erythrobacter sp. (strain OCh 114)) (Roseobacter denitrificans): rpiA (Q168R5; by sequence model)
- Ruegeria pomeroyi (strain ATCC 700808 / DSM 15171 / DSS-3) (Silicibacter pomeroyi): rpiA (Q5LTT5; by sequence model)
- Ruegeria sp. (strain TM1040) (Silicibacter sp.): rpiA (Q1GF74; by sequence model)
- Ruthia magnifica subsp. Calyptogena magnifica: rpiA (A1AVQ5; by sequence model)
- Saccharomyces cerevisiae (strain ATCC 204508 / S288c) (Baker's yeast): RKI1 (Q12189; curator inference; PMID:8929392)
- Saccharomyces cerevisiae (strain YJM789) (Baker's yeast): RKI1 (A6ZNU5)
- Saccharophagus degradans (strain 2-40 / ATCC 43961 / DSM 17024): rpiA (Q21F87; by sequence model)
- Salmonella arizonae (strain ATCC BAA-731 / CDC346-86 / RSK2980): rpiA (A9MRG2; by sequence model)
- Salmonella choleraesuis (strain SC-B67): rpiA (Q57K52; by sequence model)
- Salmonella enteritidis PT4 (strain P125109): rpiA (B5QXJ0; by sequence model)
- Salmonella gallinarum (strain 287/91 / NCTC 13346): rpiA (B5RE24; by sequence model)
- Salmonella paratyphi A (strain AKU_12601): rpiA (B5BFM8; by sequence model)
- Salmonella paratyphi A (strain ATCC 9150 / SARB42): rpiA (Q5PJH1; by sequence model)
- Salmonella paratyphi B (strain ATCC BAA-1250 / SPB7): rpiA (A9N3P6; by sequence model)
- Salmonella paratyphi C (strain RKS4594): rpiA (C0PY37; by sequence model)
- Salmonella typhi: rpiA (P66693; by sequence model)
- Salmonella typhimurium (strain LT2 / SGSC1412 / ATCC 700720): rpiA (P66692; by sequence model)
- Scheffersomyces stipitis (strain ATCC 58785 / CBS 6054 / NBRC 10063 / NRRL Y-11545) (Yeast) (Pichia stipitis): RKI1 (A3LP13)
- Schizosaccharomyces pombe (strain 972 / ATCC 24843) (Fission yeast): rki1 (Q9UTL3)
- Shewanella amazonensis (strain ATCC BAA-1098 / SB2B): rpiA (A1S982; by sequence model)
- Shewanella baltica (strain OS155 / ATCC BAA-1091): rpiA (A3D7R0; by sequence model)
- Shewanella baltica (strain OS185): rpiA (A6WRS7; by sequence model)
- Shewanella baltica (strain OS195): rpiA (A9L0P5; by sequence model)
- Shewanella baltica (strain OS223): rpiA (B8E4U3; by sequence model)
- Shewanella denitrificans (strain OS217 / ATCC BAA-1090 / DSM 15013): rpiA (Q12Q96; by sequence model)
- Shewanella frigidimarina (strain NCIMB 400): rpiA (Q086W4; by sequence model)
- Shewanella loihica (strain ATCC BAA-1088 / PV-4): rpiA (A3QB49; by sequence model)
- Shewanella oneidensis (strain ATCC 700550 / JCM 31522 / CIP 106686 / LMG 19005 / NCIMB 14063 / MR-1): rpiA (Q8EHR7; by sequence model)
- Shewanella pealeana (strain ATCC 700345 / ANG-SQ1): rpiA (A8H0Q6; by sequence model)
- Shewanella piezotolerans (strain WP3 / JCM 13877): rpiA (B8CJW7; by sequence model)
- Shewanella putrefaciens (strain CN-32 / ATCC BAA-453): rpiA (A4Y9L3; by sequence model)
- Shewanella sediminis (strain HAW-EB3): rpiA (A8FRN6; by sequence model)
- Shewanella sp. (strain ANA-3): rpiA (A0KTU4; by sequence model)
- Shewanella sp. (strain MR-4): rpiA (Q0HLL3; by sequence model)
- Shewanella sp. (strain MR-7): rpiA (Q0HXZ4; by sequence model)
- Shewanella sp. (strain W3-18-1): rpiA (A1RGR8; by sequence model)
- Shewanella woodyi (strain ATCC 51908 / MS32): rpiA (B1KFT2; by sequence model)
- Shigella boydii serotype 18 (strain CDC 3083-94 / BS512): rpiA (B2U0T0; by sequence model)
- Shigella boydii serotype 4 (strain Sb227): rpiA (Q31WH4; by sequence model)
- Shigella dysenteriae serotype 1 (strain Sd197): rpiA (Q32BX5; by sequence model)
- Shigella flexneri: rpiA (P0A7Z3; by sequence model)
- Shigella flexneri serotype 5b (strain 8401): rpiA (Q0T0Y5; by sequence model)
- Shigella sonnei (strain Ss046): rpiA (Q3YXV7; by sequence model)
- Shouchella clausii (strain KSM-K16) (Alkalihalobacillus clausii): rpiA (Q5WCM4; by sequence model)
- Sinorhizobium fredii (strain NBRC 101917 / NGR234): rpiA (C3MDE7; by sequence model)
- Sinorhizobium medicae (strain WSM419) (Ensifer medicae): rpiA (A6U9T4; by sequence model)
- Sodalis glossinidius (strain morsitans): rpiA (Q2NRE0; by sequence model)
- Sphingopyxis alaskensis (strain DSM 13593 / LMG 18877 / RB2256) (Sphingomonas alaskensis): rpiA (Q1GX07; by sequence model)
- Staphylococcus aureus (strain COL): rpiA (Q5HDM1; by sequence model)
- Staphylococcus aureus (strain MRSA252): rpiA (Q6GE99; by sequence model)
- Staphylococcus aureus (strain MSSA476): rpiA (Q6G6Y5; by sequence model)
- Staphylococcus aureus (strain MW2): rpiA (P66696; by sequence model)
- Staphylococcus aureus (strain Mu50 / ATCC 700699): rpiA (P66694; by sequence model)
- Staphylococcus aureus (strain N315): rpiA (P66695; by sequence model)
- Staphylococcus epidermidis (strain ATCC 12228 / FDA PCI 1200): rpiA (Q8CRC8; by sequence model)
- Staphylococcus epidermidis (strain ATCC 35984 / DSM 28319 / BCRC 17069 / CCUG 31568 / BM 3577 / RP62A): rpiA (Q5HLQ9; by sequence model)
- Staphylococcus haemolyticus (strain JCSC1435): rpiA (Q4L8J6; by sequence model)
- Stenotrophomonas maltophilia (strain K279a): rpiA (B2FT30; by sequence model)
- Stenotrophomonas maltophilia (strain R551-3): rpiA (B4SI18; by sequence model)
- Streptococcus agalactiae serotype III (strain NEM316): rpiA (Q8E4Y6; by sequence model)
- Streptococcus agalactiae serotype Ia (strain ATCC 27591 / A909 / CDC SS700): rpiA (Q3K0S0; by sequence model)
- Streptococcus agalactiae serotype V (strain ATCC BAA-611 / 2603 V/R): rpiA (Q8DZC6; by sequence model)
- Streptococcus equi subsp. equi (strain 4047): rpiA (C0M7X6; by sequence model)
- Streptococcus equi subsp. zooepidemicus (strain H70): rpiA (C0ME44; by sequence model)
- Streptococcus equi subsp. zooepidemicus (strain MGCS10565): rpiA (B4U3E7; by sequence model)
- Streptococcus gordonii (strain Challis / ATCC 35105 / BCRC 15272 / CH1 / DL1 / V288): rpiA (A8AXN9; by sequence model)
- Streptococcus mutans serotype c (strain ATCC 700610 / UA159): rpiA (Q8DTT9; by sequence model)
- Streptococcus pneumoniae (strain 70585): rpiA (C1C6G3; by sequence model)
- Streptococcus pneumoniae (strain ATCC 700669 / Spain 23F-1): rpiA (B8ZNH8; by sequence model)
- Streptococcus pneumoniae (strain ATCC BAA-255 / R6): rpiA (Q8DQD1; by sequence model)
- Streptococcus pneumoniae (strain Hungary19A-6): rpiA (B1IAZ7; by sequence model)
- Streptococcus pneumoniae (strain JJA): rpiA (C1CDH6; by sequence model)
- Streptococcus pneumoniae (strain P1031): rpiA (C1CJR7; by sequence model)
- Streptococcus pneumoniae (strain Taiwan19F-14): rpiA (C1CS62; by sequence model)
- Streptococcus pneumoniae serotype 19F (strain G54): rpiA (B5E3K1; by sequence model)
- Streptococcus pneumoniae serotype 2 (strain D39 / NCTC 7466): rpiA (Q04L82; by sequence model)
- Streptococcus pneumoniae serotype 4 (strain ATCC BAA-334 / TIGR4): rpiA (Q97RI7; by sequence model)
- Streptococcus pyogenes serotype M1: rpiA (P66697; by sequence model)
- Streptococcus pyogenes serotype M12 (strain MGAS2096): rpiA (Q1JC89; by sequence model)
- Streptococcus pyogenes serotype M12 (strain MGAS9429): rpiA (Q1JM73; by sequence model)
- Streptococcus pyogenes serotype M18 (strain MGAS8232): rpiA (Q8P1C5; by sequence model)
- Streptococcus pyogenes serotype M2 (strain MGAS10270): rpiA (Q1JHB8; by sequence model)
- Streptococcus pyogenes serotype M28 (strain MGAS6180): rpiA (Q48U18; by sequence model)
- Streptococcus pyogenes serotype M3 (strain ATCC BAA-595 / MGAS315): rpiA (P0DF26; by sequence model)
- Streptococcus pyogenes serotype M3 (strain SSI-1): rpiA (P0DF27; by sequence model)
- Streptococcus pyogenes serotype M4 (strain MGAS10750): rpiA (Q1J737; by sequence model)
- Streptococcus pyogenes serotype M49 (strain NZ131): rpiA (B5XL07; by sequence model)
- Streptococcus pyogenes serotype M5 (strain Manfredo): rpiA (A2RF13; by sequence model)
- Streptococcus pyogenes serotype M6 (strain ATCC BAA-946 / MGAS10394): rpiA (Q5XCL6; by sequence model)
- Streptococcus sanguinis (strain SK36): rpiA (A3CNA9; by sequence model)
- Streptococcus suis (strain 05ZYH33): rpiA (A4VWC6; by sequence model)
- Streptococcus suis (strain 98HAH33): rpiA (A4W2M7; by sequence model)
- Streptococcus thermophilus (strain ATCC BAA-250 / LMG 18311): rpiA (Q5M481; by sequence model)
- Streptococcus thermophilus (strain ATCC BAA-491 / LMD-9): rpiA (Q03KJ8; by sequence model)
- Streptococcus thermophilus (strain CNRZ 1066): rpiA (Q5LZM5; by sequence model)
- Streptococcus uberis (strain ATCC BAA-854 / 0140J): rpiA (B9DUK4; by sequence model)
- Stutzerimonas stutzeri (strain A1501) (Pseudomonas stutzeri): rpiA (A4VGK9; by sequence model)
- Sus scrofa (Pig): RPIA (A2TLM1; by similarity)
- Synechococcus sp. (strain ATCC 27144 / PCC 6301 / SAUG 1402/1) (Anacystis nidulans): rpiA (Q5N3J1; by sequence model)
- Synechococcus sp. (strain CC9311): rpiA (Q0I7L2; by sequence model)
- Synechococcus sp. (strain CC9605): rpiA (Q3AHX1; by sequence model)
- Synechococcus sp. (strain CC9902): rpiA (Q3AZA8; by sequence model)
- Synechococcus sp. (strain JA-3-3Ab) (Cyanobacteria bacterium Yellowstone A-Prime): rpiA (Q2JSC9; by sequence model)
- Synechococcus sp. (strain RCC307): rpiA (A5GVF8; by sequence model)
- Synechococcus sp. (strain WH7803): rpiA (A5GNH7; by sequence model)
- Synechocystis sp. (strain ATCC 27184 / PCC 6803 / Kazusa): rpiA (Q55766; by sequence model)
- Teredinibacter turnerae (strain ATCC 39867 / T7901): rpiA (C5BMC8; by sequence model)
- Thermococcus kodakarensis (strain ATCC BAA-918 / JCM 12380 / KOD1) (Pyrococcus kodakaraensis (strain KOD1)): rpiA (Q5JH26; by sequence model)
- Thermomicrobium roseum (strain ATCC 27502 / DSM 5159 / P-2): rpiA (B9KYD3; by sequence model)
- Thermoplasma acidophilum (strain ATCC 25905 / DSM 1728 / JCM 9062 / NBRC 15155 / AMRC-C165): rpiA (Q9HJT5; by sequence model)
- Thermoplasma volcanium (strain ATCC 51530 / DSM 4299 / JCM 9571 / NBRC 15438 / GSS1): rpiA (Q97AU2; by sequence model)
- Thermosynechococcus vestitus (strain NIES-2133 / IAM M-273 / BP-1): rpiA (Q8DJF2; by sequence model)
- Thermus thermophilus (strain ATCC 27634 / DSM 579 / HB8): rpiA (Q5SIR5; by sequence model)
- Thermus thermophilus (strain ATCC BAA-163 / DSM 7039 / HB27): rpiA (Q72J47; by sequence model)
- Thioalkalivibrio sulfidiphilus (strain HL-EbGR7): rpiA (B8GNF8; by sequence model)
- Thiobacillus denitrificans (strain ATCC 25259 / T1): rpiA (Q3SGD3; by sequence model)
- Tolumonas auensis (strain DSM 9187 / NBRC 110442 / TA 4): rpiA (C4L7L6; by sequence model)
- Treponema denticola (strain ATCC 35405 / DSM 14222 / CIP 103919 / JCM 8153 / KCTC 15104): rpiA (Q73M68; by sequence model)
- Treponema pallidum (strain DSM 117211 / Nichols): rpiA (O83625; by sequence model)
- Treponema pallidum subsp. pallidum (strain SS14): rpiA (B2S3K6; by sequence model)
- Trichodesmium erythraeum (strain IMS101): rpiA (Q111U2; by sequence model)
- Trichormus variabilis (strain ATCC 29413 / PCC 7937) (Anabaena variabilis): rpiA (Q3M4J7; by sequence model)
- Vanderwaltozyma polyspora (strain ATCC 22028 / DSM 70294 / BCRC 21397 / CBS 2163 / NBRC 10782 / NRRL Y-8283 / UCD 57-17) (Kluyveromyces polysporus): RKI1 (A7TLF7)
- Vesicomyosocius okutanii subsp. Calyptogena okutanii (strain HA): rpiA (A5CXI2; by sequence model)
- Vibrio atlanticus (strain LGP32) (Vibrio splendidus (strain Mel32)): rpiA (B7VK98; by sequence model)
- Vibrio campbellii (strain ATCC BAA-1116): rpiA (A7MTQ9; by sequence model)
- Vibrio cholerae serotype O1 (strain ATCC 39315 / El Tor Inaba N16961): rpiA (Q9KP93; by sequence model)
- Vibrio cholerae serotype O1 (strain ATCC 39541 / Classical Ogawa 395 / O395): rpiA (A5F5G0; by sequence model)
- Vibrio cholerae serotype O1 (strain M66-2): rpiA (C3LR22; by sequence model)
- Vibrio parahaemolyticus serotype O3:K6 (strain RIMD 2210633): rpiA (Q87LL9; by sequence model)
- Vibrio vulnificus (strain CMCP6): rpiA (Q8DC93; by sequence model)
- Vibrio vulnificus (strain YJ016): rpiA (Q7MHL9; by sequence model)
- Wigglesworthia glossinidia brevipalpis: rpiA (Q8D252; by sequence model)
- Xanthomonas campestris pv. campestris (strain 8004): rpiA (Q4UYA0; by sequence model)
- Xanthomonas campestris pv. campestris (strain ATCC 33913 / DSM 3586 / NCPPB 528 / LMG 568 / P 25): rpiA (Q8P5S1; by sequence model)
- Xanthomonas campestris pv. campestris (strain B100): rpiA (B0RP81; by sequence model)
- Xanthomonas citri pv. citri (strain 306): rpiA (Q8PH49; by sequence model)
- Xanthomonas euvesicatoria pv. vesicatoria (strain 85-10) (Xanthomonas campestris pv. vesicatoria): rpiA (Q3BPQ4; by sequence model)
- Xanthomonas oryzae pv. oryzae (strain KACC10331 / KXO85): rpiA (Q5H3U0; by sequence model)
- Xanthomonas oryzae pv. oryzae (strain MAFF 311018): rpiA (Q2P6P9; by sequence model)
- Xanthomonas oryzae pv. oryzae (strain PXO99A): rpiA (B2SLM6; by sequence model)
- Xylella fastidiosa (strain 9a5c): rpiA (Q9PBX0; by sequence model)
- Xylella fastidiosa (strain M12): rpiA (B0U767; by sequence model)
- Xylella fastidiosa (strain Temecula1 / ATCC 700964): rpiA (Q87D89; by sequence model)
- Yarrowia lipolytica (strain CLIB 122 / E 150) (Yeast) (Candida lipolytica): RKI1 (Q6CFH4)
- Yersinia enterocolitica serotype O:8 / biotype 1B (strain NCTC 13174 / 8081): rpiA (A1JPP4; by sequence model)
- Yersinia pestis: rpiA2 (Q8ZGJ9; by sequence model); rpiA1 (Q8ZHH8; by sequence model)
- Yersinia pseudotuberculosis serotype I (strain IP32953): rpiA1 (Q666Q7; by sequence model); rpiA2 (Q66CS8; by sequence model)
- Yersinia pseudotuberculosis serotype IB (strain PB1/+): rpiA (B2K0R4; by sequence model)

Literature: PMID:18640127, PMID:13373810, PMID:13295229, PMID:1104357, PMID:14907726

Enzyme classification: EC 5.3.1.6, ribose-5-phosphate isomerase
Gene Ontology function: GO:0004751 ribose-5-phosphate isomerase activity
Cross-references: KEGG R01056; EcoCyc RIB5PISOM-RXN; MetaCyc RIB5PISOM-RXN
Rhea entry RHEA:14657. (part 2 of 2)
